CHL1-AS2 (Homo sapiens): relations recorded in Comparative Toxicogenomics Database
Gene-to-gene relations here were derived automatically, often by joining two papers through a shared chemical. They need not mean that one gene acts on the other.

CHL1-AS2 has its expression controlled by NOG [PMID 27188386].
CHL1-AS2 is affected by dorsomorphin [PMID 27188386]; phenylmercury acetate [PMID 27188386]; valproic acid [PMID 23179753, 24383497, 25979313, 26272509, 27188386].